MNXR202720: reaction in the MetaNetX namespace

Reaction: nitrite + Fe(II)-heme b-[protein] = nitric oxide + Fe(III)-heme b-[protein] + H2O
Not balanced or not checked.

The same reaction in each source database:
- Rhea 77711: Fe(III)-heme b-[protein] + nitric oxide + H2O = Fe(II)-heme b-[protein] + nitrite + 2 H(+)
